Participants:
- XMP [5'-xanthylate(2−)]: CHEBI:57464; formula C10H11N4O9P, charge -2; SMILES O=c1[nH]c(=O)c2ncn([C@@H]3O[C@H](COP(=O)([O-])[O-])[C@@H](O)[C@H]3O)c2[nH]1
- H2O [water]: CHEBI:15377; formula H2O, charge 0; SMILES O
- xanthosine: CHEBI:18107; formula C10H12N4O6, charge 0; SMILES O=c1[nH]c(=O)c2ncn([C@@H]3O[C@H](CO)[C@@H](O)[C@H]3O)c2[nH]1
- phosphate [hydrogenphosphate]: CHEBI:43474; formula HO4P, charge -2; SMILES O=P([O-])([O-])O
Reaction SMILES (left to right): O=C1NC(=O)C2=C(N1)N([C@@H]1O[C@H](COP(=O)([O-])[O-])[C@@H](O)[C@H]1O)C=N2.[H]O[H]>>O=C1NC(=O)C2=C(N1)N([C@@H]1O[C@H](CO)[C@@H](O)[C@H]1O)C=N2.O=P([O-])([O-])O
Status: approved, chemically balanced.

Enzymes curated in Swiss-Prot (10 proteins, 10 organisms):
- Bacillus subtilis (strain 168): yutF, 5'-nucleotidase YutF (O32125; experimental; PMID:27907199)
- Gallus gallus (Chicken): NT5C2, Cytosolic purine 5'-nucleotidase (Q5ZIZ4; physiological direction left-to-right; experimental; PMID:6060459)
- Rattus norvegicus (Rat): Nt5c2, Cytosolic purine 5'-nucleotidase (D3ZMY7; physiological direction left-to-right; experimental; PMID:6260203)
- Bos taurus (Bovine): NT5C2, Cytosolic purine 5'-nucleotidase (O46411; physiological direction left-to-right; by similarity)
- Homo sapiens (Human): NT5C2, Cytosolic purine 5'-nucleotidase (P49902; physiological direction left-to-right; by similarity)
- Mus musculus (Mouse): Nt5c2, Cytosolic purine 5'-nucleotidase (Q3V1L4; physiological direction left-to-right; by similarity)
- Pongo abelii (Sumatran orangutan) (Pongo pygmaeus abelii): NT5C2, Cytosolic purine 5'-nucleotidase (Q5RA22; physiological direction left-to-right; by similarity)
- Saccharomyces cerevisiae (strain ATCC 204508 / S288c) (Baker's yeast): YKL033W-A, Probable pseudouridine-5'-phosphatase YKL033W-A (Q86ZR7; physiological direction left-to-right; curator inference; PMID:26071590)
- Xenopus laevis (African clawed frog): nt5c2, Cytosolic purine 5'-nucleotidase (Q6DKB0; physiological direction left-to-right; by similarity)
- Xenopus tropicalis (Western clawed frog) (Silurana tropicalis): nt5c2, Cytosolic purine 5'-nucleotidase (Q5EBF1; physiological direction left-to-right; by similarity)

These participants make up RHEA:28530: XMP + H2O = xanthosine + phosphate
Cross-references: EcoCyc XMPXAN-RXN; MetaCyc XMPXAN-RXN; KEGG R02719
